1,6-anhydro-N-acetylmuramate degradation in Escherichia coli (strain K12 / DH10B)

Class: Amino-sugar metabolism

Member: Anhydro-N-acetylmuramic acid kinase, gene anmK (ECDH10B_1774), UniProt B1XFV2, EC 2.7.1.170
  1,6-anhydro-N-acetyl-beta-muramate + ATP + H2O = N-acetyl-D-muramate 6-phosphate + ADP + H(+) [RHEA:24952]
  Evidence for the pathway: by sequence model
Member: N-acetylmuramic acid 6-phosphate etherase, gene murQ (ECDH10B_2593), UniProt B1XA99, EC 4.2.1.126
  N-acetyl-D-muramate 6-phosphate + H2O = N-acetyl-D-glucosamine 6-phosphate + (R)-lactate [RHEA:26410]
  Evidence for the pathway: by sequence model
